A KEGG ortholog group

Functional classification:
  KEGG Orthology (KO) > Not Included in Pathway or Brite > Poorly characterized > Function unknown

Name of this ortholog: uncharacterized protein
KEGG ortholog K07157

Genes in model organisms:
  Mycobacterium tuberculosis H37Rv: Rv0434
  Pseudomonas aeruginosa PAO1: PA4012

Cross-references:
  COG: COG2802
